Pathway figure: Dynamics of activation signaling in NK cells in contact with cancer and stressed cells
Paper: Comprehensive snapshots of natural killer cells functions, signaling, molecular mechanisms and clinical utilization. Sumei Chen, et al. Signal Transduct Target Ther. 2024;9(NA). PMC11544004, F5
Candidate Homo sapiens genes, from OCR of the figure and alias matching: BAG6, PVR, CD48, ICAM1, MICA, MICB, ULBP3, ULBP1, ULBP2, LAT, SYK, SRC, GRB2, VAV1, ZAP70, VAV3, VAV2, RAC1, IFNG, CRK, CBL, FOXO1

Caption: Dynamics of activation signaling in NK cells in contact with cancer and stressed cells. Activation signaling from Slam family 2B4, NTB-A, and CRACC. Upon ITSM phosphorylation, following ligand binding, an activation signal can be generated depending on the recruitment of EAT-2 and SLAM-associated protein (SAP), thereby blocking the binding site of lipid phosphatases SHP-1 and SHP-2. SAP recruits the Src-family kinase Fyn, leading to downstream PLCγ1, PLCγ2, and PI3K signaling. 2B4 can also recruit after phosphorylation, another adapter protein 3BP2, which activates VAV1 and ERK pathway upon phosphorylation. DNAM-1 engaged with ligand PVR or nectin-2 is tyrosine phosphorylated by Src kinases. This phosphorylation enables the binding of adapter Grb2 to DNAM-1, leading to VAV1, PI3K, SLP-76, and PLCγ1 activation, thereby increasing calcium fluxes and activating ERK and AKT pathways leading to FOXO1 degradation. DNAM-1 activating signal has a synergetic effect with LFA-1, to which it can be associated physically to induce tyrosine kinase Fyn to phosphorylate DNAM-1. NKG2D associates with adapter DAP10 after binding to ligand UL16-binding proteins (ULBP)1–6 and to ligands MICA and MICB, whose expression is regulated by the heat shock stress pathway or by DNA damage induced by chemotherapy and radiotherapy. NKG2D activation is triggered upon ligand engagement, leading to assembly with adapter DAP10 and phosphorylation of its motif followed by recruitment of PI3K, growth factor receptor-bound protein 2 (Grb2), VAV1, SLP-76, GTPase Rac1-dependent actin cytoskeleton rearrangement, thereby leading to MAPK signaling pathway activation and Pak1–Mek–Erk cascade signaling pathway. This culminates in granule polarization, calcium influx, cytokine production, synapse formation, and clustering of receptors. A parallel activation pathway triggered by PI3K is the AKT/mTOR pathway activation. NCR activation and killing depend on Src and Syk kinase activities. Engagement of NCRs with their cognate ligands induces associations with adapter CD3ζ, FCRγ or DAP12 whose ITAMs are phosphorylated by members of the Src kinase family: Lck, Fyn, Lyn, Fgr, Src, and Yes. The phosphorylated ITAMs will then attract and activate the tyrosine kinases Syk and ZAP70. These kinases will then phosphorylate other adapters, such as LAT, to recruit more downstream adapters and signaling complexes, such as PLCγ and PI3K, VAV1/2/3. Under PLCγ, Ca2+ influx increases, and PI3K will recruit p85, leading to phosphorylation of AKT and VAV1, which promotes GTPase Rac1-dependent actin cytoskeleton rearrangement, thereby activating the MAPK signaling pathway, leading to the Pac1–Mek–Erk cascade signaling pathway. The PI3K/AKT/mTOR pathway triggers a parallel activation pathway. CD16 is the only receptor in NK cells that can trigger alone and with the homodimer of adapters CD3ζ or FCRγ, an effective activation signal mediating antibody-dependent cellular cytotoxicity (ADCC). Only CD16 activation can lead to phosphorylation of both tyrosines (Y128) and tyrosine (Y113) on SLP-76. This double phosphorylation allows the binding of two VAV1 and more robust downstream signaling. Complexed Crk is required for CD16 signaling and the movement of microclusters of CD16 ligands on the lipid bilayer
